Pathway figure: The regulation of lysosomal biogenesis and autophagy by cathepsin B in response to infection with F
Paper: Cathepsin B modulates lysosomal biogenesis and host defense against Francisella novicida infection. Xiaopeng Qi, et al. J Exp Med. 2016 Sep 19;213(10):2081-2097. PMC5030800, F10
Possible Homo sapiens genes, matched automatically to the figure's text: TFEB, CTSB, ULK1, MTOR

Caption: A model of the regulation of lysosomal biogenesis and autophagy by cathepsin B in response to infection with F. novicida. (A) Cathepsin B mediates cleavage of the TRPML1 channel and negatively regulates calcineurin (Cn) activity. (B) Deficiency in cathepsin B results in inhibition of mTOR activation owing to a stressed signal from the impaired lysosomal degradation. Both increased calcineurin and decreased mTOR activity in Ctsb−/− BMDMs drive nuclear translocation of TFEB, which in turn activates the transcription of genes associated with lysosome biogenesis and autophagy. (C) Stressed signals from the lysosome or a feedback signal from increased lysosomal biogenesis induces AMPK and ULK1 phosphorylation, which further activates the autophagy pathway. Thus, cathepsin B negatively regulates lysosomal biogenesis and autophagy at both the transcriptional and posttranslational levels. Increased lysosomal biogenesis and autophagy induced by cathepsin B deficiency results in effective clearance of the intracellular bacterial pathogen F. novicida. Red arrow, induced or reduced activity; black arrow, activation; black line with bar head, inhibition; solid line, activated; dash line, not activated.
